Organism: Saccharomyces cerevisiae S288C
Source: Gene Ontology annotations (SGD)

Targets (1):
- PEX5 (S000002652), Pex5p: target of membrane protein dislocase activity, direct assay, during or as part of protein import into peroxisome matrix, receptor recycling, protein unfolding, PMID 16007078

Protein: PEX15
Regulator gene: S000005404, Pex15p
